N,N,N-Trimethylornithine lipid
KEGG compound C21675

[Properties]
- Formula: C12H20N2O5R2

[Reactions]
- 3 S-Adenosyl-L-methionine + Ornithine lipid <=> 3 S-Adenosyl-L-homocysteine + N,N,N-Trimethylornithine lipid (R11797, EC 2.1.1.344)
- S-Adenosyl-L-methionine + N,N-Dimethylornithine lipid <=> S-Adenosyl-L-homocysteine + N,N,N-Trimethylornithine lipid (R11800, EC 2.1.1.344)

[Comment]
- Generic compound in reaction hierarchy

[Cross-references]
- PubChem: 350078252
